O-(ADP-D-ribosyl)-L-seryl-[protein] (cpd42830) in ModelSEED biochemistry

Formed in:
- NAD + L-seryl-[protein] <=> H+ + Nicotinamide + O-(ADP-D-ribosyl)-L-seryl-[protein] (rxn54431)
Consumed in:
- H2O + O-(ADP-D-ribosyl)-L-seryl-[protein] <=> ADPribose + L-seryl-[protein] (rxn54437)